MNXR184674: di-homo-gamma-linolenate delta5 desaturase

Reaction: an (8Z,11Z,14Z)-icosatrienoyl-containing glycerolipid + 2 FERROCYTOCHROME-B5 + O2 = (5Z,8Z,11Z,14Z)-eicosatetraenoyl-containing glycerolipid + 2 FERRICYTOCHROME-B5 + 2 H2O
Not balanced or not checked.
Compounds:
- an (8Z,11Z,14Z)-icosatrienoyl-containing glycerolipid (MNXM146020; chebi:90076), C20H33O*, charge 0, SMILES [*]C(=O)CCCCCC/C=C\C/C=C\C/C=C\CCCCC
- FERROCYTOCHROME-B5 (MNXM726613; seedM:cpd27031), C34H30FeN4O4*, charge -2, SMILES [*][Fe-2]123N4C5=CC6=C(C=C)C(C)=C(C=C7C(C)=C(CCC(=O)[O-])C(=[N+]71)[CH+]C1=C(CCC(=O)[O-])C(C)=C(C=C4C(C=C)=C5C)N12)N63
- O2 (MNXM735438; chebi:15379), O2, charge 0, SMILES O=O
- (5Z,8Z,11Z,14Z)-eicosatetraenoyl-containing glycerolipid (MNXM42488; chebi:90077), C20H31O*, charge 0, SMILES [*]C(=O)CCC/C=C\C/C=C\C/C=C\C/C=C\CCCCC
- FERRICYTOCHROME-B5 (MNXM726595; seedM:cpd27029), C34H30FeN4O4*, charge -1, SMILES [*][Fe-]123N4C5=CC6=C(C=C)C(C)=C(C=C7C(C)=C(CCC(=O)[O-])C(=[N+]71)[CH+]C1=C(CCC(=O)[O-])C(C)=C(C=C4C(C=C)=C5C)N12)N63
- H2O (WATER; mnx:WATER), H2O, charge 0, SMILES [H]O[H]
EC numbers: 1.14.19.30 (acyl-lipid (8-3)-desaturase)

The same reaction in each source database:
- ModelSEED rxn42560 (di-homo-gamma-linolenate delta5 desaturase): O2 + 2 H+ + 2 FERROCYTOCHROME-B5 + CPD-17283 = 2 H2O + 2 FERRICYTOCHROME-B5 + CPD-17284
